Organism: Prosthecochloris aestuarii (strain DSM 271 / SK 413)

Member: Glycogen synthase, gene glgA (Paes_2020), UniProt B4S584, EC 2.4.1.21
  [(1->4)-alpha-D-glucosyl](n) + ADP-alpha-D-glucose = [(1->4)-alpha-D-glucosyl](n+1) + ADP + H(+) [RHEA:18189]
  Evidence for the pathway: by sequence model

Pathway: glycogen biosynthesis (glycan biosynthesis) in Prosthecochloris aestuarii (strain DSM 271 / SK 413).
